MNXR123721: gamma-glutamyltransferase

Reaction: a proteinogenic amino acid (MNXM1075) + leukotriene C4 (MNXM1371560) = leukotriene D4 (MNXM162546) + an alpha-(gamma-L-glutamyl)-L-amino acid (MNXM730664)
Not balanced or not checked.
EC numbers: 2.3.2.2 (gamma-glutamyltransferase)

The same reaction in each source database:
- MetaCyc RXN66-336: leukotriene C4 + a proteinogenic amino acid => an alpha-(gamma-L-glutamyl)-L-amino acid + leukotriene D4
